Regulon: GamR regulon
Species: Oceanobacillus iheyensis HTE831
Database: RegPrecise 3
Biological process: Glucosamine utilization
Effector: Glucosamine-6-phosphate
Regulator family: GntR/Others
Regulator locus tag: OB2272
Regulog: GamR - Bacillales
Regulator type: Transcription factor
Regulation mode: repressor
Size: 6 genes in 2 operons
Method: comparative genomics reconstruction; positions are relative to the first gene's start codon

Regulated operons:
- gamR-OB2271. Site: AAATTTGTTATAACACAATT at -81 (score 5.8). Genes: gamR (OB2272): Predicted transcriptional regulator of glucosamine utilization, GntR family; OB2271: Predicted chitooligosaccharide deacetylase.
- licH-ywbA-ywbB-ywbC. Site: AATTGTGTTATAACAAATTT at -126 (score 5.8). Genes: licH (OB2273): Cytoplasmic 6-phospho-beta-glucosidase (EC 3.2.1.86); ywbA (OB2274): PTS system, predicted N-acetylglucosamine oligosaccharide-specific IIC component (EC 2.7.1.69); ywbB (OB2275): PTS system, predicted N-acetylglucosamine oligosaccharide-specific IIA component (EC 2.7.1.69); ywbC (OB2276): PTS system, predicted predicted N-acetylglucosamine oligosaccharide-specific IIB component (EC 2.7.1.69).
